Reaction: D-maltose (MNXM1106000) + phosphate (MNXM9) = D-glucose (MNXM1364061) + alpha-D-glucose 1-phosphate (MNXM1364214)
Mass and charge balanced.
Compounds:
- D-maltose (MNXM1106000; chebi:17306), C12H22O11, charge 0, SMILES OC[C@H]1O[C@H](O[C@H]2[C@H](O)[C@@H](O)C(O)O[C@@H]2CO)[C@H](O)[C@@H](O)[C@@H]1O
- phosphate (MNXM9; chebi:43474), HO4P, charge -2, SMILES [H]OP(=O)([O-])[O-]
- D-glucose (MNXM1364061; chebi:4167), C6H12O6, charge 0, SMILES OC[C@H]1OC(O)[C@H](O)[C@@H](O)[C@@H]1O
- alpha-D-glucose 1-phosphate (MNXM1364214; chebi:58601), C6H11O9P, charge -2, SMILES O=P([O-])([O-])O[C@H]1O[C@H](CO)[C@@H](O)[C@H](O)[C@H]1O

The same reaction in each source database:
- ModelSEED: Phosphate + Maltose = D-Glucose + Glucose-1-phosphate

Names: rbs_450

Source identifiers: ModelSEED rxn11139
MetaNetX MNXR136505
